NL-71-101
Mus musculus, Comparative Toxicogenomics Database, MeSH C464603

Interactions in context:
- NL-71-101 inhibits the reaction [INS1 protein results in increased expression of ADIPOQ protein] (PMID 16524741)
- NL-71-101 inhibits the reaction [Vanadium results in increased expression of ADIPOQ protein] (PMID 16524741)
- NL-71-101 inhibits the reaction [vanadyl sulfate results in increased expression of ADIPOQ protein] (PMID 16524741)
